# adipocyte-derived leucine aminopeptidase
KEGG ortholog K09604
Symbol: ARTS1
EC: 3.4.11.-

[Functional classification]
* KEGG Orthology (KO) > Brite Hierarchies > Protein families: metabolism > Peptidases and inhibitors
* Peptidases and inhibitors > Metallo peptidases > Family M1

[Genes in model organisms]
* Homo sapiens (human): ERAP1
* Mus musculus (house mouse): Erap1
* Rattus norvegicus (rat): Erap1
* Danio rerio (zebrafish): erap1b, erap1a

[References]
* Hattori A et al. Genomic organization of the human adipocyte-derived leucine aminopeptidase gene and its relationship to the placental leucine aminopeptidase/oxytocinase gene. J Biochem 130:235-41 (2001) doi:10.1093/oxfordjournals.jbchem.a002977
